# 24(S), 25-epoxycholesterol
Type: metabolite

Targets:
Liver X receptor-α [NR1H3] (agonist; pEC50 5.4-6.5; human; PMID 9874807, 9013544, 23292650)
Liver X receptor-β [NR1H2] (agonist; pEC50 5.5-7.0; human; PMID 9013544, 23292650)